Reaction: FAD + D-Sorbitol <-> L-Sorbose + FADH2 (SABIO-RK)
Pathways: Fructose and mannose metabolism; Metabolic pathways
KEGG Reaction: R02925